MirhakkakSchaeuble2021 - a Candida albicans genome-scale metabolic model reconstruction (BioModels MODEL2110210002): Reactions with no subsystem (part 2 of 17)
Organism: Candida albicans
3082 reactions and 770 genes.

- H2O + O-succinyl-L-homoserine <-> succinate + 2-oxobutanoate + NH3 in the cytosol. r643ANIDULANSR00999, encoded by STR2 [CAALFM_C103760CA] or CAALFM_CR09010CA.
- oxygen + 2-oxoglutarate + penicillin N <-> H2O + CO2 + succinate + deacetoxycephalosporin C in the cytosol. penicillin-N,2-oxoglutarate:oxygen oxidoreductase (ring-expanding), no gene assigned.
- 2 H2O + CO2 + succinate + delphinidin -> oxygen + 2-oxoglutarate + leucodelphinidin in the cytosol. leucocyanidin,2-oxoglutarate:oxygen oxidoreductase, no gene assigned.
- oxygen + 2-oxoglutarate + gibberellin A20 -> CO2 + succinate + gibberellin A1 in the cytosol. (Gibberellin-20),2-oxoglutarate:oxygen oxidoreductase (3beta-hydroxylating), no gene assigned.
- 2 H2O + CO2 + succinate + cyanidin -> oxygen + 2-oxoglutarate + leucocyanidin in the cytosol. leucocyanidin,2-oxoglutarate:oxygen oxidoreductase, no gene assigned.
- oxygen + 2-oxoglutarate + gibberellin A9 -> CO2 + succinate + gibberellin A4 in the cytosol. (gibberellin-20),2-oxoglutarate:oxygen oxidoreductase (3beta-hydroxylating), no gene assigned.
- oxygen + 2-oxoglutarate + gibberellin A12 <-> CO2 + succinate + GA15 (open lactone form) in the cytosol. (gibberellin-44),2-oxoglutarate:oxygen oxidoreductase, no gene assigned.
- H2O + 2 CO2 + 2 succinate + deacetylcephalosporin-C <-> 2 oxygen + 2 2-oxoglutarate + penicillin N in the cytosol. Penicillin-N,2-oxoglutarate:oxygen oxidoreductase (ring-expanding), no gene assigned.
- L-glutamate + UDP-beta-L-threo-pentapyranos-4-ulose <-> 2-oxoglutarate + UDP-4-amino-4-deoxy-beta-L-arabinopyranose in the cytosol. rxn07474, no gene assigned.
- oxygen + 2-oxoglutarate + cis-3,4-Leucopelargonidin -> H2O + CO2 + succinate + (+)-dihydrokaempferol in the cytosol. leucocyanidin,2-oxoglutarate:oxygen oxidoreductase, no gene assigned.
- oxygen + 2-oxoglutarate + GA15 (open lactone form) <-> H2O + CO2 + succinate + GA24 in the cytosol. (gibberellin-44),2-oxoglutarate:oxygen oxidoreductase, no gene assigned.
- 2 H2O + CO2 + succinate + pelargonidin -> oxygen + 2-oxoglutarate + cis-3,4-Leucopelargonidin in the cytosol. leucocyanidin,2-oxoglutarate:oxygen oxidoreductase, no gene assigned.
- 2-oxoglutarate + L-isoleucine <-> L-glutamate + (S)-3-methyl-2-oxopentanoate in the cytosol. r0663YCM606R02199, encoded by BAT22 [CAALFM_C305590CA] or BAT21 [CAALFM_C204230WA].
- L-glutamate + 3-(4-hydroxyphenyl)pyruvate <-> 2-oxoglutarate + L-tyrosine in the cytosol. r1063YCM606R00734, encoded by AAT22 [CAALFM_C401200CA] or AAT21 [CAALFM_CR07620WA] or ARO8 [CAALFM_C200340CA] or HIS5 [CAALFM_C400650WA].
- NADH + 2-oxoglutarate + L-glutamine -> NAD(+) + 2 L-glutamate in the cytosol. r0472YCM606R00093, encoded by GLT1 [CAALFM_C106550WA].
- NAD(+) + D-chiro-Inositol <-> NADH + 1-Keto-D-chiro-inositol in the cytosol. 1D-chiro-inositol:NAD+ oxidoreductase, no gene assigned.
- 1-Keto-D-chiro-inositol <-> 2,4,6/3,5-pentahydroxycyclohexanone in the cytosol. 2,4,6/3,5-pentahydroxycyclohexanone 2-isomerase, no gene assigned.
- NAD(+) + myo-inositol <-> NADH + 2,4,6/3,5-pentahydroxycyclohexanone in the cytosol. r206AORYZAER01183, no gene assigned.
- NAD(+) + CoA + (S)-3-methyl-2-oxopentanoate -> NADH + CO2 + 2-methylbutanoyl-CoA in the cytosol. r804AORYZAE, encoded by LPD1 [CAALFM_CR07400CA].
- NAD(+) + 3beta,7alpha-Dihydroxy-5-cholesten-26-oic acid <-> NADH + 7alpha-Hydroxy-3-oxo-4-cholestenoate in the cytosol. 3beta,7alpha-dihydroxy-5-cholestenoate:NAD+ 3-oxidoreductase, no gene assigned.
- NADH + oxygen + orcinol <-> H2O + NAD(+) + 2,3,5-trihydroxytoluene in the cytosol. orcinol,NADH:oxygen oxidoreductase (2-hydroxylating), no gene assigned.
- H2O + NAD(+) + L-4-hydroxyglutamic semialdehyde <-> NADH + erythro-4-hydroxy-L-glutamic acid in the cytosol. r0673YCM606R05051, encoded by PUT2 [CAALFM_C504880CA].
- 2-oxoglutarate + erythro-4-hydroxy-L-glutamic acid <-> L-glutamate + D-4-Hydroxy-2-oxoglutarate in the cytosol. r519iLC915R05052, encoded by AAT22 [CAALFM_C401200CA] or AAT21 [CAALFM_CR07620WA].
- 2-oxoglutarate + 5-aminopentanoate <-> L-glutamate + glutarate semialdehyde in the cytosol. 5-Aminopentanoate:2-oxoglutarate aminotransferase, no gene assigned.
- 2-oxoglutarate + Aromatic amino acid <-> L-glutamate + Aromatic oxo acid in the cytosol. Aromatic-amino-acid:2-oxoglutarate aminotransferase, encoded by ARO8 [CAALFM_C200340CA].
- ATP + L-glutamate -> ADP + D-alpha-glutamyl phosphate in the cytosol. R452ANIGER, encoded by PRO1 [CAALFM_CR10580WA].
- NADH + D-alpha-glutamyl phosphate -> NAD(+) + phosphate + L-Glutamate 5-semialdehyde in the cytosol. r701ANIDULANS, encoded by PRO2 [CAALFM_C307220CA].
- NAD(+) + 3-hydroxydecanoyl-CoA -> NADH + 3-oxodecanoyl-CoA in the cytosol. ry128YCM606, no gene assigned.
- CoA + 3-oxodecanoyl-CoA -> acetyl-CoA + octanoyl-CoA in the cytosol. r0106YCM606R03778, encoded by POT1-2 [CAALFM_C200780WA] or FOX3 [CAALFM_C301460CA] or POT1 [CAALFM_CR00150CA].
- NADH + NADPH + 2 acetyl-CoA + malonyl-CoA -> H2O + NAD(+) + NADP(+) + CoA + CO2 + 2 long-chain acyl-CoAs in the cytosol. acyl-CoA:malonyl-CoA C-acyltransferase(decarboxylating, oxoacyl- and enoyl-reducing), encoded by FAS1 [CAALFM_C500190CA] and FAS2 [CAALFM_C304830CA].
- H2O + NAD(+) + Perillaldehyde -> NADH + Perillic acid in the cytosol. Aldehyde:NAD+ oxidoreductase, encoded by CAALFM_C100410CA or ALD5 [CAALFM_C202970CA] or CAALFM_C702010CA.
- NAD(+) + 4-(Hydroxymethyl)benzenesulfonate <-> NADH + 4-sulfobenzaldehyde in the cytosol. 4-(hydroxymethyl)benzenesulfonate:NAD+ oxidoreductase, no gene assigned.
- NADH + aminoacetone <-> NAD(+) + 1-amino-propan-2-ol in the cytosol. AMINOPROPDEHYDROGRXNMetaCyc, no gene assigned.
- NAD(+) + dihydrofolate <-> NADH + folic acid in the cytosol. r261iLC915R02235, encoded by DFR1 [CAALFM_C703130CA].
- 2 NADH + folic acid -> 2 NAD(+) + tetrahydrofolate in the cytosol. r260iLC915R00940, encoded by DFR1 [CAALFM_C703130CA].
- H2O + NAD(+) + L-histidinal -> NADH + L-histidine in the cytosol. r39iLC915R01163, encoded by HIS4 [CAALFM_C400140CA].
- ATP + beta-alanine + L-histidine <-> ADP + phosphate + carnosine in the cytosol. carnosine synthase, no gene assigned.
- H2O + carnosine -> beta-alanine + L-histidine in the cytosol. Nalpha-(beta-alanyl)-L-histidine hydrolase, no gene assigned.
- beta-alanine + NH3 -> 2 H2O + 2-cyanoethylamine in the cytosol. beta-aminopropionitrile aminohydrolase, no gene assigned.
- 3-cyano-L-alanine <-> CO2 + 2-cyanoethylamine in the cytosol. 3-cyano-L-alanine carboxy-lyase (3-aminopropiononitrile-forming), encoded by ARO10 [CAALFM_CR06860CA].
- 2-oxoglutarate + beta-alanine <-> L-glutamate + 3-Oxopropanoate in the cytosol. r528iLC915R00908, encoded by UGA11 [CAALFM_C203640WA] or UGA1 [CAALFM_C204190CA].
- 2-oxoglutarate + L-Kynurenine <-> L-glutamate + 4-(2-Aminophenyl)-2,4-dioxobutanoate in the cytosol. r943AORYZAER01956, encoded by CAALFM_C202640CA or CAALFM_C202950WA.
- H2O + ATP + L-glutamine + 6-Thioxanthine 5'-monophosphate <-> diphosphate + AMP + L-glutamate + 6-Thioguanosine monophosphate in the cytosol. 6-thioxanthine 5'-monophosphate:L-glutamine amido-ligase (AMP-forming), encoded by GUA1 [CAALFM_C109490CA].
- 2-oxoglutarate + 3-sulfino-L-alanine <-> L-glutamate + 3-Sulfinylpyruvate in the cytosol. r520iLC915R02619, encoded by AAT22 [CAALFM_C401200CA] or AAT21 [CAALFM_CR07620WA].
- 2-oxoglutarate + L-leucine <-> L-glutamate + 4-methyl-2-oxopentanoate in the cytosol. r0699YCM606R01090, encoded by BAT22 [CAALFM_C305590CA] or BAT21 [CAALFM_C204230WA].
- 2-oxoglutarate + L-phenylalanine <-> L-glutamate + keto-phenylpyruvate in the cytosol. r0851YCM606R00694, encoded by AAT22 [CAALFM_C401200CA] or AAT21 [CAALFM_CR07620WA] or ARO8 [CAALFM_C200340CA] or HIS5 [CAALFM_C400650WA].
- 2-oxoglutarate + N-acetyl-L,L-2,6-diaminopimelate <-> L-glutamate + L-2-acetamido-6-oxoheptanedioate in the cytosol. Acetyl-L,L-diaminopimelate aminotransferase, no gene assigned.
- ATP + L-glutamate + tetrahydrofolate <-> ADP + phosphate + Tetrahydrofolyl-[Glu](2) in the cytosol. r1031YCM606R00942, encoded by CAALFM_C204380CA.
- ATP + L-glutamate + 10-Formyltetrahydrofolate -> ADP + phosphate + 10-Formyltetrahydrofolyl L-glutamate in the cytosol. 10-Formyltetrahydrofolate:L-glutamate ligase (ADP-forming), encoded by CAALFM_C701280CA or CAALFM_C204380CA.
- ATP + L-glutamate + tetrahydrofolate -> ADP + phosphate + tetrahydrofolyl-(Glu)n in the cytosol. R96ANIGER, encoded by CAALFM_C204380CA.
- 2-oxoglutarate + L-alanine <-> pyruvate + L-glutamate in the cytosol. r0674YCM606R00258, encoded by ALT1 [CAALFM_C303480CA].
- D-4-Hydroxy-2-oxoglutarate <-> pyruvate + glyoxylate in the cytosol. r856iLC915R00471, no gene assigned.
- H2O + 3-maleylpyruvate <-> pyruvate + maleate in the cytosol. maleylpyruvate hydrolase, no gene assigned.
- 2-keto-3-deoxy-L-galactonate <-> pyruvate + L-glyceraldehyde in the cytosol. r391AORYZAE, no gene assigned.
- pyruvate + gamma-aminobutyrate <-> L-alanine + succinate semialdehyde in the cytosol. 4-aminobutanoate:pyruvate aminotransferase, no gene assigned.
- L-alanine + pimeloyl-CoA -> CoA + CO2 + 8-amino-7-oxononanoate in the cytosol. r0094YCM606R03210, no gene assigned.
- L-alanine + Pimeloyl-[acp] <-> CO2 + Acyl-carrier protein + 8-amino-7-oxononanoate in the cytosol. RXN-11484, no gene assigned.
- Acyl-carrier protein + 3 Triacylglycerol -> 2 B00002 + 2 H2O + 3 Diacylglycerol + Acyl-[acp] in the cytosol. r1616AORYZAE, encoded by LIP10 [CAALFM_C109590CA] or LIP7 [CAALFM_CR09220CA] or LIP5 [CAALFM_C702830CA] or LIP8 [CAALFM_C703300CA] or LIP9 [CAALFM_C702880CA] or LIP4 [CAALFM_C604490WA] or LIP6 [CAALFM_C109600CA] or ATG15 [CAALFM_C601740CA].
- 4 Long-chain alcohol + Acylglycerone phosphate <-> 3 B00002 + 3 H2O + Long-chain acid anion + O-alkylglycerone phosphate in the cytosol. 1-Acyl-glycerone-3-phosphate:long-chain-alcohol O-3-phospho-2-oxopropanyltransferase, no gene assigned.
- 10 B00002 + 15 H2O + 4 Diacylglycerol + palmitoleoyl-CoA -> CoA + 6 Triacylglycerol in the cytosol. ry238YCM606, encoded by ARE2 [CAALFM_C206940CA].
- Diacylglycerol + Phosphatidylethanolamine <-> Triacylglycerol + 1-Acyl-sn-glycero-3-phosphoethanolamine in the cytosol. ry746YCM606, encoded by LRO1 [CAALFM_C100870WA].
- 6 Triacylglycerol -> 10 B00002 + 14 H2O + 4 Diacylglycerol + palmitoleate in the cytosol. ry1127YCM606, encoded by CAALFM_C302880WA or DTD2 [CAALFM_C303010CA] or CAALFM_C201920CA or LIP10 [CAALFM_C109590CA] or LIP7 [CAALFM_CR09220CA] or LIP5 [CAALFM_C702830CA] or LIP8 [CAALFM_C703300CA] or LIP9 [CAALFM_C702880CA] or LIP4 [CAALFM_C604490WA] or LIP6 [CAALFM_C109600CA] or ATG15 [CAALFM_C601740CA] or RBR2 [CAALFM_CR04420CA].
- 12 B00002 + 9 H2O + 11 1D-myo-inositol 1,4,5-trisphosphate -> 15 phosphate + 6 1-phosphatidyl-1D-myo-inositol 4,5-bisphosphate in the cytosol. r718iLC915, no gene assigned.
- H2O + 1-phosphatidyl-1D-myo-inositol 4,5-bisphosphate -> Diacylglycerol + 1D-myo-inositol 1,4,5-trisphosphate in the cytosol. ry944YCM606, encoded by PLC1 [CAALFM_C703710CA].
- CTP + Diacylglycerol -> CDP + phosphatidate in the cytosol. ry374YCM606, encoded by CAALFM_C200790CA.
- CDP + Reduced thioredoxin -> H2O + Oxidized thioredoxin + dCDP in the cytosol. r0976YCM606R02024, encoded by RNR3 [CAALFM_CR05570CA] or RNR1 [CAALFM_C203160CA].
- thiosulfate + Reduced thioredoxin + O-acetyl-L-serine <-> acetate + sulfite + L-cysteine + Oxidized thioredoxin in the cytosol. O3-acetyl-L-serine:thiosulfate 2-amino-2-carboxyethyltransferase (reducing, L-cysteine-forming);; O3-acetyl-L-serine acetate-lyase (thiosulfate-reducing, L-cysteine-forming), encoded by MET15 [CAALFM_C400200CA] or CAALFM_C602960WA or CAALFM_C704210CA.
- NADH + acetate + 4-hydroxybenzoate <-> 2 H2O + NAD(+) + 4-coumarate in the cytosol. rxn00970, no gene assigned.
- 2 H2O + NAD(+) + L-1-pyrroline-3-hydroxy-5-carboxylate -> NADH + erythro-4-hydroxy-L-glutamic acid in the cytosol. r0672YCM606R04444, encoded by PUT2 [CAALFM_C504880CA].
- H2O + NAD(+) + D-glyceraldehyde -> NADH + D-glycerate in the cytosol. D-Glyceraldehyde:NAD+ oxidoreductase, encoded by CAALFM_C100410CA or ALD5 [CAALFM_C202970CA] or CAALFM_C702010CA.
- ATP + D-glycerate -> ADP + 3-phospho-D-glycerate in the cytosol. r251ANIDULANSR01514, encoded by CAALFM_CR09500CA.
- NAD(+) + 3-phospho-D-glycerate -> NADH + 3-Phosphonooxypyruvate in the cytosol. r0891YCM606R01513, encoded by SER33 [CAALFM_C112030WA].
- L-glutamate + 3-Phosphonooxypyruvate <-> 2-oxoglutarate + O-phospho-L-serine in the cytosol. r0918YCM606R04173, encoded by SER1 [CAALFM_C206210CA].
- 2-oxoglutarate + L-lysine -> L-glutamate + L-2-aminoadipate 6-semialdehyde in the cytosol. L-Lysine:2-oxoglutarate 6-aminotransferase, no gene assigned.
- 2-oxoglutarate + L-aspartate <-> L-glutamate + oxaloacetate in the cytosol. r0216YCM606R00355, encoded by AAT22 [CAALFM_C401200CA] or AAT21 [CAALFM_CR07620WA].
- ATP + L-glutamate + L-cysteine -> ADP + phosphate + gamma-L-Glutamyl-L-cysteine in the cytosol. r0460YCM606R00894, encoded by GCS1 [CAALFM_C107880CA].
- ATP + glycine + gamma-L-Glutamyl-L-cysteine -> ADP + phosphate + glutathione in the cytosol. r0485YCM606R00497, encoded by GSH2 [CAALFM_CR08370WA].
- glutathione + 2-(S-Glutathionyl)acetyl chloride <-> HCl + 2-(S-Glutathionyl)acetyl glutathione in the cytosol. 2-(S-glutathionyl)acetyl-chloride:glutathione 2-(S-glutathionyl)acetyltransferase, encoded by URE2 [CAALFM_C204710CA] or GTT13 [CAALFM_C303580CA] or GTT12 [CAALFM_C303600CA] or GTT11 [CAALFM_C303720WA] or GTT1 [CAALFM_C305630WA] or GST2 [CAALFM_C402990CA] or GST1 [CAALFM_C406900WA] or GST3 [CAALFM_CR06460WA].
- H2O + 1,3-D, Dorlone <-> HCl + trans-3-Chloro-2-propene-1-ol in the cytosol. trans-1,3-Dichloropropene chlorohydrolase, no gene assigned.
- H2O + atrazine <-> HCl + hydroxyatrazine in the cytosol. Atrazine chlorohydrolase, no gene assigned.
- H2O + chloroacetate <-> glycolate + HCl in the cytosol. Chloroacetic acid halidohydrolase, no gene assigned.
- NAD(+) + glycolate -> NADH + glyoxylate in the cytosol. r0106iAL1006R00717, encoded by GOR1 [CAALFM_C102980WA] or CAALFM_C208850CA.
- glyoxylate + gamma-aminobutyrate <-> glycine + succinate semialdehyde in the cytosol. 4-aminobutanoate:glyoxylate aminotransferase, no gene assigned.
- 6 ATP + 3 glycine + 3 L-threonine + 3 2,3-dihydroxybenzoate <-> 3 H2O + 6 diphosphate + 6 AMP + bacillibactin in the cytosol. bacillibactin synthase, no gene assigned.
- H2O + oxygen + glycine -> H2O2 + glyoxylate + NH3 in the cytosol. r243iLC915R00366, encoded by DAO1 [CAALFM_C103670CA].
- glyoxylate + L-asparagine <-> glycine + 2-oxosuccinamate in the cytosol. ASPAROXORXNMetaCyc, no gene assigned.
- NAD(+) + glycine + tetrahydrofolate -> NADH + CO2 + 5,10-methylenetetrahydrofolate + NH3 in the cytosol. r0501YCM606R01221, encoded by LPD1 [CAALFM_CR07400CA] and GCV2 [CAALFM_C108400CA] and GCV1 [CAALFM_C602500CA] and GCV3 [CAALFM_C113680CA].
- H2O + 5,10-methylenetetrahydrofolate + dCMP -> tetrahydrofolate + 2'-deoxy-5-hydroxymethylcytidine-5'-phosphate in the cytosol. 5,10-Methylenetetrahydrofolate:deoxycytidylate 5-hydroxymethyltransferase, no gene assigned.
- 10-Formyltetrahydrofolate + 5-amino-1-(5-phospho-D-ribosyl)imidazole-4-carboxamide <-> tetrahydrofolate + 5-formamido-1-(5-phospho-D-ribosyl)imidazole-4-carboxamide in the cytosol. r0912YCM606R04560, encoded by ADE17 [CAALFM_CR04090CA].
- tetrahydrofolate + dimethylsulfoniopropanoate <-> 5-Methyltetrahydrofolate + 3-(methylthio)propanoate in the cytosol. dimethylsulfoniopropionate demthylase, no gene assigned.
- 5-Methyltetrahydrofolate + serotonin <-> tetrahydrofolate + 5-methoxytryptamine in the cytosol. serotonin O-methyltransferase, encoded by ABP140 [CAALFM_C102190WA] or RRP8 [CAALFM_C208480WA] or RMT2 [CAALFM_C500680WA] or CAALFM_C205080CA or RMS1 [CAALFM_C503250WA] or CAALFM_C404500CA or DIM1 [CAALFM_C113730CA] or CAALFM_C205520WA or CAALFM_C500950CA or CAALFM_CR03760WA or SPB1 [CAALFM_C604160CA].
- L-serine + tetrahydrofolate <-> H2O + glycine + 5,10-methylenetetrahydrofolate in the cytosol. r0502YCM606R00945, encoded by SHM1 [CAALFM_C703330CA] or SHM2 [CAALFM_C603760CA].
- oxaloacetate + glycine -> glyoxylate + L-aspartate in the cytosol. Glycine:oxaloacetate aminotransferase, no gene assigned.
- CO2 + 2-hydroxy-3-oxoadipate <-> 2-oxoglutarate + glyoxylate in the cytosol. 2-oxoglutarate:glyoxylate succinaldehydetransferase (decarboxylating);; 2-Hydroxy-3-oxoadipate glyoxylate-lyase (carboxylating), no gene assigned.
- oxygen + 2-oxoglutarate + gibberellin A9 -> CO2 + succinate + GA51 in the cytosol. (gibberellin-1),2-oxoglutarate:oxygen oxidoreductase (2beta-hydroxylating), no gene assigned.
- oxygen + 2-oxoglutarate + Dihydroflavonol <-> H2O + CO2 + succinate + 3-hydroxyflavone in the cytosol. dihydroflavonol,2-oxoglutarate:oxygen oxidoreductase, no gene assigned.
- oxygen + 2-oxoglutarate + codeine <-> CO2 + succinate + formaldehyde + morphine in the cytosol. codeine,2-oxoglutarate:oxygen oxidoreductase (3-O-demethylating), no gene assigned.
- NADPH + succinate -> H2O + NADP(+) + succinate semialdehyde in the cytosol. r1023YCM606R00714, encoded by UGA2 [CAALFM_C101810CA] or CAALFM_C303470WA.
- 2 NADPH + 2 oxygen + 6-methoxy-2-octaprenylphenol <-> 3 H2O + 2 NADP(+) + 6-methoxy-2-all-trans-octaprenyl-1,4-benzoquinone in the cytosol. rxn03396, encoded by COQ6 [CAALFM_C103550CA] and CAALFM_C501290CA.
- NADP(+) + 3beta-hydroxy-4beta-methyl-5alpha-cholest-7-ene-4alpha-carboxylate -> NADPH + CO2 + 4alpha-methyl-5alpha-cholest-7-en-3-one in the cytosol. 3beta-hydroxy-4beta-methyl-5alpha-cholest-7-ene-4alpha-carboxylate:NADP+ 3-oxidoreductase (decarboxylating), encoded by ERG26 [CAALFM_C406270CA].
- NADPH + 4alpha-methyl-5alpha-cholest-7-en-3-one -> NADP(+) + 4alpha-methyl-5alpha-cholest-7-en-3beta-ol in the cytosol. 3-beta-Hydroxy-steroid:NADP+ 3-oxidoreductase, encoded by ERG27 [CAALFM_CR01140CA].
- NADPH + oxygen + 7,12-Dimethylbenz[a]anthracene <-> H2O + NADP(+) + 1a,11b-Dihydro-4,9-dimethylbenz[a]anthra[3,4-b]oxirene in the cytosol. R09416, encoded by DIT2 [CAALFM_CR04630CA].
- NADPH + oxygen + 3,4-dihydroxybenzoate <-> H2O + NADP(+) + CO2 + benzene-1,2,4-triol in the cytosol. protocatechuate,NADPH:oxygen oxidoreductase (1-hydroxylating, decarboxylating), no gene assigned.
- NADPH + 11-deoxycorticosterone <-> NADP(+) + 5alpha-Dihydrodeoxycorticosterone in the cytosol. 5alpha-dihydrodeoxycorticosterone:NADP+ delta4-oxidoreductase, no gene assigned.
- NADPH + oxygen + (1S,4R)-1-hydroxymenth-8-en-2-one <-> H2O + NADP(+) + (4S)-7-hydroxy-4-isoprenyl-7-methyl-2-oxo-oxepanone in the cytosol. (1R,4S)-1-hydroxymenth-8-en-2-one,NADPH:oxygen oxidoreductase, no gene assigned.
- NADP(+) + 7alpha,12alpha-dihydroxy-5beta-cholestan-3-one <-> NADPH + 7alpha,12alpha-dihydroxycholest-4-en-3-one in the cytosol. 7alpha,12alpha-Dihydroxy-5beta-cholestan-3-one:NADP+ delta4-oxidoreductase, no gene assigned.
- NADPH + 4,4-dimethyl-5-alpha-cholesta-8,14-dien-3-beta-ol <-> NADP(+) + 4,4-dimethyl-5alpha-cholesta-8-en-3-beta-ol in the cytosol. 4,4-dimethyl-5alpha-cholesta-8-en-3-beta-ol:NADP+Delta14-oxidoreductase, encoded by ERG24 [CAALFM_C209400CA].
- NADP(+) + (S)-malate -> NADPH + CO2 + pyruvate in the cytosol. R51ANIGERR00216, no gene assigned.
- H2O + isochorismate <-> pyruvate + 2,3-dihydroxy-2,3-dihydrobenzoate in the cytosol. Isochorismate pyruvate-hydrolase, no gene assigned.
- H2O + 3-fumarylpyruvate <-> pyruvate + fumarate in the cytosol. R273ANIGERR01085, no gene assigned.
- pyruvate + D-methionine <-> L-alanine + 4-methylthio-2-oxobutanoate in the cytosol. D-Methionine:pyruvate aminotransferase, no gene assigned.
- H2O + L-alanyl-L-glutamine <-> L-glutamine + L-alanine in the cytosol. RXN06976MetaCyc, no gene assigned.
- H2O + L-glutamine + 5-phospho-alpha-D-ribose 1-diphosphate -> diphosphate + L-glutamate + 5-Phosphoribosylamine in the cytosol. r0915YCM606R01072, encoded by ADE4 [CAALFM_C107710CA].
- L-glutamate -> CO2 + gamma-aminobutyrate in the cytosol. r0469YCM606R00261, encoded by GAD1 [CAALFM_C111660WA].
- 2-oxoglutarate + gamma-aminobutyrate -> L-glutamate + succinate semialdehyde in the cytosol. r0068YCM606R01648, encoded by UGA11 [CAALFM_C203640WA] or UGA1 [CAALFM_C204190CA].
- 2-oxoglutarate + L-ornithine <-> L-glutamate + L-Glutamate 5-semialdehyde in the cytosol. R339ANIGERR00667, encoded by CAR2 [CAALFM_C400160CA].
- 5 L-glutamate + 3 (R)-3-methyl-2-oxobutanoate -> 9 H2O + 2 2-oxoglutarate + 5 L-isoleucine in the cytosol. R406ANIGER, encoded by BAT22 [CAALFM_C305590CA] or BAT21 [CAALFM_C204230WA].
- oxygen + 2-oxoglutarate + 7,3',4'-Trihydroxyflavanone -> CO2 + succinate + 2,3-Dihydrofisetin in the cytosol. flavanone,2-oxoglutarate:oxygen oxidoreductase (3-hydroxylating), no gene assigned.
- oxygen + 2-oxoglutarate + leucocyanidin <-> H2O + CO2 + succinate + (+)-taxifolin in the cytosol. leucocyanidin,2-oxoglutarate:oxygen oxidoreductase, no gene assigned.
- NADPH + oxygen + (+)-taxifolin -> H2O + NADP(+) + dihydromyricetin in the cytosol. taxifolin,NADPH:oxygen oxidoreductase, no gene assigned.
- NADP(+) + S-hydroxymethylglutathione -> NADPH + S-formylglutathione in the cytosol. S-(hydroxymethyl)glutathione:NADP+ oxidoreductase, encoded by FDH3 [CAALFM_CR10250CA].
- H2O + NADP(+) + 3-Methoxy-4-hydroxyphenylacetaldehyde -> NADPH + homovanillate in the cytosol. 3-Methoxy-4-hydroxyphenylacetaldehyde:NADP+ oxidoreductase, encoded by CAALFM_CR04870CA.
- S-adenosyl-L-homocysteine + homovanillate -> S-adenosyl-L-methionine + 3,4-dihydroxyphenylacetate in the cytosol. S-Adenosyl-L-methionine:catechol O-methyltransferase, encoded by CAALFM_C704280CA.
- 2 S-adenosyl-L-methionine + uroporphyrinogen III -> 2 S-adenosyl-L-homocysteine + precorrin-2 in the cytosol. r1082YCM606R03194, encoded by MET1 [CAALFM_C202940WA].
- S-adenosyl-L-methionine + 5-hydroxy-coniferaldehyde <-> S-adenosyl-L-homocysteine + sinapaldehyde in the cytosol. S-adenosyl-L-methionine:3,4-dihydroxy-trans-cinnamate 3-O-methyltransferase, no gene assigned.
- S-adenosyl-L-methionine + 2-Methoxy-6-all-trans-polyprenyl-1,4-benzoquinol <-> S-adenosyl-L-homocysteine + 6-Methoxy-3-methyl-2-all-trans-polyprenyl-1,4-benzoquinol in the cytosol. S-adenosyl-L-methionine:2-methoxy-6-all-trans-polyprenyl-1,4-benzoquinol 5-C-methyltransferase, encoded by COQ5 [CAALFM_C205470WA].
- S-adenosyl-L-methionine + demethylmenaquinol-7 <-> S-adenosyl-L-homocysteine + menaquinol-7 in the cytosol. S-adenosylmethionine:2-demethylmenaquinol-7 methyltransferase, no gene assigned.
- S-adenosyl-L-methionine + N-acetyl-N6,O-didemethylpuromycin <-> S-adenosyl-L-homocysteine + N-acetyl-O-demethylpuromycin in the cytosol. RXN9451MetaCyc, no gene assigned.
- S-adenosyl-L-methionine + 6-demethylsterigmatocystin <-> S-adenosyl-L-homocysteine + sterigmatocystin in the cytosol. r1075ANIDULANSR03112, no gene assigned.
- S-adenosyl-L-methionine + m7G(5')pppAm <-> S-adenosyl-L-homocysteine + m7G(5')pppm6Am in the cytosol. S-Adenosyl-L-methionine:mRNA (2'-O-methyladenosine-N6-)-methyltransferase, no gene assigned.
- S-adenosyl-L-methionine + G(5')pppPur-mRNA <-> S-adenosyl-L-homocysteine + m7G(5')pppR-RNA in the cytosol. S-Adenosyl-L-methionine:mRNA (guanine-N7-)-methyltransferase, encoded by ABD1 [CAALFM_C307710WA].
- S-adenosyl-L-methionine + 3,4-dihydroxy-5-all-trans-heptaprenylbenzoate <-> S-adenosyl-L-homocysteine + 3-methoxy-4-hydroxy-5-all-trans-heptaprenylbenzoate in the cytosol. RXN9287MetaCyc, encoded by COQ3 [CAALFM_C601840CA].
- S-adenosyl-L-methionine + 3-Methyl-1,2-didehydro-2,3-dihydrobotryococcene <-> S-adenosyl-L-homocysteine + 3,20-Dimethyl-1,2,21,22-tetradehydro-2,3,20,21-tetrahydrobotryococcene in the cytosol. triterpene methyltransferase, no gene assigned.
- S-adenosyl-L-methionine + precorrin-1 <-> S-adenosyl-L-homocysteine + precorrin-2 in the cytosol. S-adenosyl-L-methionine:precorrin-1 C-methyltransferase, encoded by MET1 [CAALFM_C202940WA].
- S-adenosyl-L-homocysteine + normetanephrine -> S-adenosyl-L-methionine + (R)-noradrenaline in the cytosol. S-Adenosyl-L-methionine:catechol O-methyltransferase, encoded by CAALFM_C704280CA.
- S-adenosyl-L-methionine + L-homocysteine -> S-adenosyl-L-homocysteine + L-methionine in the cytosol. r0544YCM606R00650, encoded by SAM4 [CAALFM_C108410CA].
- S-adenosyl-L-methionine + Malonyl-[acyl-carrier protein] <-> S-adenosyl-L-homocysteine + Malonyl-[acp] methyl ester in the cytosol. S-adenosyl-L-methionine:malonyl-[acyl-carrier protein] O-methyltransferase, no gene assigned.
- S-adenosyl-L-methionine + Protein C-terminal S-farnesyl-L-cysteine <-> S-adenosyl-L-homocysteine + Protein C-terminal S-farnesyl-L-cysteine methyl ester in the cytosol. S-Adenosyl-L-methionine:protein-C-terminal-S-farnesyl-L-cysteine O-methyltransferase, encoded by CAALFM_C601120CA or CAALFM_C601130WA.
- S-adenosyl-L-methionine + demethylmenaquinol-8 <-> S-adenosyl-L-homocysteine + menaquinol-8 in the cytosol. ADOMETDMKMETHYLTRANSFERRXNMetaCyc, no gene assigned.
- S-adenosyl-L-methionine + 2-methoxy-6-all trans-nonaprenyl-2-methoxy-1,4-benzoquinol <-> S-adenosyl-L-homocysteine + 6-methoxy-3-methyl-2-all-trans-nonaprenyl-1,4-benzoquinol in the cytosol. RXN9242MetaCyc, encoded by COQ5 [CAALFM_C205470WA].
- S-adenosyl-L-methionine + 3,4-didehydrorhodopin <-> S-adenosyl-L-homocysteine + anhydrorhodovibrin in the cytosol. S-adenosyl-L-methionine:demethylspheroidene O-methyltransferase, no gene assigned.
- S-adenosyl-L-methionine + 2-methyl-6-phytyl-1,4-benzoquinol <-> S-adenosyl-L-homocysteine + 2,3-dimethyl-6-phytyl-1,4-benzoquinol in the cytosol. 2-methyl-6-phytyl-1,4-benzoquinone methyltransferase, no gene assigned.
- S-adenosyl-L-homocysteine + 3-methoxy-4-hydroxyphenylglycol -> S-adenosyl-L-methionine + 3,4-dihydroxyphenylglycol in the cytosol. S-Adenosyl-L-methionine:catechol O-methyltransferase, encoded by CAALFM_C704280CA.
- S-adenosyl-L-methionine -> CO2 + S-adenosylmethioninamine in the cytosol. r0145YCM606R00178, encoded by SPE2 [CAALFM_C500700CA].
- S-adenosylmethioninamine + cadaverine <-> 5'-S-methyl-5'-thioadenosine + aminopropylcadaverine in the cytosol. r497iLC915R08359, encoded by SPE3 [CAALFM_C206960WA].
- phosphate + 5'-S-methyl-5'-thioadenosine -> adenine + S-methyl-5-thio-alpha-D-ribose 1-phosphate in the cytosol. r0075YCM606R01402, encoded by MEU1 [CAALFM_C303790WA].
- adenine + 2-Deoxy-D-ribose 1-phosphate -> phosphate + 2'-deoxyadenosine in the cytosol. r0946YCM606R02557, encoded by PNP1 [CAALFM_C303180CA].
- H2O + 2'-deoxyadenosine -> NH3 + 2'-deoxyinosine in the cytosol. r0328YCM606R02556, encoded by AAH1 [CAALFM_C206970WA].
- phosphate + adenosine <-> adenine + alpha-D-ribose 1-phosphate in the cytosol. r0944YCM606R01561, encoded by PNP1 [CAALFM_C303180CA].
- adenine + 2'-deoxy-alpha-D-ribose 1-phosphate -> phosphate + 2'-deoxyadenosine in the cytosol. DEOXYADENPHOSPHORRXNMetaCyc, encoded by PNP1 [CAALFM_C303180CA].
- phosphate + AMP <-> adenine + alpha-D-ribose 1,5-bisphosphate in the cytosol. AMP phosphorylase, no gene assigned.
- phosphate + 5'-deoxy-5'-chloroadenosine <-> adenine + 5-chloro-5-deoxyribose 1-phosphate in the cytosol. chloro-purine nucleoside phosphorylase, encoded by PNP1 [CAALFM_C303180CA].
- H2O + adenine -> hypoxanthine + NH3 in the cytosol. r0138YCM606R01244, encoded by AAH1 [CAALFM_C206970WA].
- hypoxanthine + 2-Deoxy-D-ribose 1-phosphate -> phosphate + 2'-deoxyinosine in the cytosol. r0948YCM606R02748, encoded by PNP1 [CAALFM_C303180CA].
- 5-phospho-alpha-D-ribose 1-diphosphate + hypoxanthine -> diphosphate + IMP in the cytosol. r0562YCM606R01132, encoded by HPT1 [CAALFM_C202740CA].
- GTP + L-aspartate + IMP -> phosphate + GDP + N6-(1,2-Dicarboxyethyl)-AMP in the cytosol. r0153YCM606R01135, encoded by ADE12 [CAALFM_C109640WA].
- N6-(1,2-Dicarboxyethyl)-AMP <-> AMP + fumarate in the cytosol. r0152YCM606R01083, encoded by ADE13 [CAALFM_CR06150CA].
- fumarate + FADH2 -> FAD + succinate in the cytosol. r0454YCM606R00408, no gene assigned.
- L-aspartate <-> fumarate + NH3 in the cytosol. L-Aspartate ammonia-lyase, no gene assigned.
- H2O + fumarate <-> (S)-malate in the cytosol. r0451YCM606R01082, encoded by FUM12 [CAALFM_C307640CA] or FUM11 [CAALFM_CR04530WA].
- NAD(+) + (S)-malate -> NADH + CO2 + pyruvate in the cytosol. r0718YCM606R00214, encoded by MAE1 [CAALFM_C601670WA].
- pyruvate + (R)-3-amino-2-methylpropanoate <-> L-alanine + 2-methyl-3-oxopropanoic acid in the cytosol. (R)-3-Amino-2-methylpropanoate:pyruvate aminotransferase, no gene assigned.
- glutathione + L-alanine -> Cys-Gly + L-gamma-glutamyl-L-alanine in the cytosol. r0457YCM606, encoded by CIS2 [CAALFM_C100550WA] or ECM38 [CAALFM_C403540CA].
- glutathione + hypoglycin A <-> Cys-Gly + hypoglycin B in the cytosol. RXN9157MetaCyc, encoded by CIS2 [CAALFM_C100550WA] or ECM38 [CAALFM_C403540CA].
- glutathione + L-2-Amino acid <-> Cys-Gly + (5-L-Glutamyl)-L-amino acid in the cytosol. (5-Glutamyl)-peptide:amino-acid 5-glutamyltransferase, encoded by CIS2 [CAALFM_C100550WA] or ECM38 [CAALFM_C403540CA].
- H2O + Cys-Gly -> glycine + L-cysteine in the cytosol. r1001AORYZAER00899, encoded by CAALFM_C504300CA.
- ATP + glycine + 5-phospho-D-ribosylamine <-> ADP + phosphate + 5'-Phosphoribosylglycinamide in the cytosol. r1032AORYZAE, encoded by ADE5,7 [CAALFM_C107890CA].
- 10-Formyltetrahydrofolate + 5'-Phosphoribosylglycinamide -> tetrahydrofolate + 5'-Phosphoribosyl-N-formylglycinamide in the cytosol. r0499YCM606R04325, encoded by ADE8 [CAALFM_C203090CA].